Methacrylic aciduria
KEGG disease H01349
Also called: 3-Hydroxy-isobutyryl-CoA hydrolase deficiency
Category: Inherited metabolic disorder, Mitochondrial disease

Methacrylic aciduria is a very rare cerebral organic aciduria caused by 3-Hydroxy-isobutyryl-CoA hydrolase (HIBCH) mutations. HIBCH is a mitochondrial enzyme of valine catabolism. Patients demonstrated delayed development of motor skills, hypotonia, initial poor feeding, and a deterioration in neurological function during the first stages of life.

Genes:
- HIBCH (3-hydroxyisobutyryl-CoA hydrolase)

Pathways:
- Valine, leucine and isoleucine degradation (hsa00280)

Networks:
- Valine, leucine and isoleucine degradation (nt06024)

Classification:
- Human diseases in ICD-11 classification > 05 Endocrine, nutritional or metabolic diseases > Metabolic disorders > Inborn errors of metabolism > 5C50  Inborn errors of amino acid or other organic acid metabolism
- Pathway-based classification of diseases > Amino acid metabolism > nt06024  Valine, leucine and isoleucine degradation

Cross-references:
- ICD-11: 5C50.E
- ICD-10: E71.1
- MeSH: C562803
- OMIM: 250620

References:
- Loupatty FJ et al. Mutations in the gene encoding 3-hydroxyisobutyryl-CoA hydrolase results in progressive infantile neurodegeneration. Am J Hum Genet 80:195-9 (2007) doi:10.1086/510725
- Ferdinandusse S et al. HIBCH mutations can cause Leigh-like disease with combined deficiency of multiple mitochondrial respiratory chain enzymes and pyruvate dehydrogenase. Orphanet J Rare Dis 8:188 (2013) doi:10.1186/1750-1172-8-188
